Organism: Homo sapiens
Category: Signaling

Proteins:
Calcium release-activated calcium channel protein 1 (ORAI1, Q96D31); Mitogen-activated protein kinase kinase kinase 2 (MAP3K2, Q9Y2U5); Signal transducer and activator of transcription 1-alpha/beta (STAT1, P42224); Protein max (MAX, P61244); Myc proto-oncogene protein (MYC, P01106); ETS domain-containing protein Elk-1 (ELK1, P19419); DNA damage-inducible transcript 3 protein (DDIT3, P35638); Myocyte-specific enhancer factor 2A (MEF2A, Q02078); Myocyte-specific enhancer factor 2B (MEF2B, Q02080); Myocyte-specific enhancer factor 2C (MEF2C, Q06413); Myocyte-specific enhancer factor 2D (MEF2D, Q14814); Cyclic AMP-dependent transcription factor ATF-2 (ATF2, P15336); Ribosomal protein S6 kinase alpha-5 (RPS6KA5, O75582); Non-histone chromosomal protein HMG-14 (HMGN1, P05114); Cyclic AMP-responsive element-binding protein 1 (CREB1, P16220); MAP kinase-interacting serine/threonine-protein kinase 1 (MKNK1, Q9BUB5); Dual specificity mitogen-activated protein kinase kinase 6 (MAP2K6, P52564); Heat shock protein beta-1 (HSPB1, P04792); Heat shock protein beta-2 (HSPB2, Q16082); Mitogen-activated protein kinase kinase kinase 9 (MAP3K9, P80192); Dual specificity mitogen-activated protein kinase kinase 4 (MAP2K4, P45985); Mitogen-activated protein kinase kinase kinase 1 (MAP3K1, Q13233); Ras-related C3 botulinum toxin substrate 1 (RAC1, P63000); Cell division control protein 42 homolog (CDC42, P60953); GTPase HRas (HRAS, P01112); Transforming growth factor beta-1 (TGFB1, P01137); Transforming growth factor beta-2 (TGFB2, P61812); Transforming growth factor beta-3 (TGFB3, P10600); TGF-beta receptor type-1 (TGFBR1, P36897); Mitogen-activated protein kinase kinase kinase 7 (MAP3K7, O43318); Cytosolic phospholipase A2 (PLA2G4A, P47712)

Compounds and other labels in the diagram:
(R)-SB-203580; Calcium; Cytokine; Histone H3

Description:
P38 group of MAP kinases, one of the four main sub-groups, serve as a nexus for signal transduction and play a vital role in numerous biological processes. For example, mammalian p38s show the roles and activation has been shown to occur in response to extracellular stimuli such as UV light, heat, osmotic shock, inflammatory cytokines (TNF-α & IL-1), and growth factors (CSF-1). In upstream kinases, there are two main MAPKKs that are known to activate p38, which are respectively MKK3 and MKK6. It is proposed that upstream kinases can differentially regulate p38 isoforms as evidenced by the inability of MKK3 to effectively activate p38β while MKK6 is a potent activator despite 80% homology between these two MKKs. This also suggests that activation of p38 isoforms can be specifically controlled through different regulators and coactivated by various combinations of upstream regulators. in downregulation of the p38, dephosphorylation plays a major role.

References:
PMID 15686620, PMID 19740675

Pathway: p38 MAPK Signaling Pathway (PW122142)